MAP2 (Homo sapiens): relations recorded in PhosphoSitePlus

MAP2 has its phosphorylation controlled by FYN [PMID 15536091, 16145685]; PRKACA [PMID 9108484, 11029056, 18212344, 18220336, 18452278, 18707149 and 32 more].